EIF3D (eukaryotic translation initiation factor 3, subunit D)
Signalling relations curated in SPIKE. Organism: Homo sapiens.

Member of: eIF3 subunits complex (complex)
Upstream: ATM regulates (effect not stated) EIF3D by phosphorylation [Matsuoka 2007, PMID 17525332]
Interacts with: EIF3A (Y2H) [PMID 17145710, 17353931]; IKBKE (Y2H) [PMID 17145710, 17353931]; SRC [PMID 17474147]; EIF4A2 (IP) [PMID 17353931]; ACTB (Y2H) [PMID 17145710]; PHLDA1 (Y2H) [PMID 11369516]; EIF1B (Y2H) [PMID 17145710, 17353931]; NCOA1 [PMID 17474147]; GRB2 [PMID 17474147]; HLA-B (Y2H) [PMID 17145710, 17353931]; MCC (Y2H) [PMID 17145710]